# P2Y1 receptor
Class: G protein-coupled receptor
Family: P2Y receptors
Genes: human P2RY1; mouse P2ry1; rat P2ry1

Ligands:
- Endogenous: ADP (agonist, full agonist; pIC50 6.2-7.2; human; PMID 9154346, 12391289)
- Endogenous: ATP (agonist, partial agonist; pIC50 6.1-7.8; human; PMID 9154346, 12391289)
- Endogenous: ATP (antagonist; pKi 4.8; human; PMID 9547364)
- Approved drug: suramin (antagonist; pKi 5.3; human; PMID 12391289)
- 2',3'-ddATP (agonist, partial agonist; pIC50 8.0; human; PMID 9154346)
- 2-Cl-ADP(α-BH3) (agonist, selective; pEC50 8.1; human; PMID 23751098)
- 2MeSADP (agonist, full agonist, non-selective; pIC50 5.4-7.0; human; PMID 9154346, 12391289)
- 2MeSATP (agonist, partial agonist; pIC50 6.4-7.6; human; PMID 9154346, 12391289)
- ADPβS (agonist, non-selective; pEC50 7.3; human; PMID 11502873)
- ATPγS (agonist, partial agonist; pIC50 7.4; human; PMID 9154346)
- Ap3a (agonist; pEC50 7.2; rat; PMID 16539385)
- Ap5a (agonist; pEC50 5.3; human; PMID 16539385)
- MRS2365 (agonist, selective; pEC50 9.4; human; PMID 15345752)
- [35S]ADPβS (agonist; unknown)
- [3H]2MeSADP (agonist; pKd 7.3; human; PMID 11502873)
- compound 3a [PMID: 22873688] (agonist, full agonist; pEC50 7.4; turkey; PMID 22873688)
- dATPαS (agonist, partial agonist; pIC50 7.7; human; PMID 9154346)
- 2,2'-pyridylisatogen tosylate (allosteric modulator, negative, selective; pIC50 6.8; human; PMID 15193995)
- BMS compound 16 [PMID:23368907] (allosteric modulator, negative, selective; pKi 6.9; human; PMID 25822790)
- 2-chloroadenosine-5-triphosphate (antagonist; pKi 5.6; human; PMID 9547364)
- 2MeSATP (antagonist; pKi 5.2; human; PMID 9547364)
- A2P5P (antagonist; pEC50 5.8; human; PMID 8913364)
- BMS compound 4c (antagonist; pKi 8.2; human; PMID 23668989)
- GlaxoSmithKline compound 5h [PMID:20542694] (antagonist; pKi 6.8; human; PMID 20542694)
- GlaxoSmithKline compound 6i [PMID:18926700] (antagonist; pKi 7.2; human; PMID 18926700)
- KSN-159-27 (antagonist, inverse agonist; pKB 5.8; human)
- MRS2179 (antagonist, selective; pKi 7.0-7.1; human; PMID 12391289, 8913364)
- MRS2279 (antagonist, selective; pKi 7.9; human; PMID 12391289)
- MRS2298 (antagonist; pKi 7.5; human; PMID 15476670)
- MRS2496 (antagonist; pKi 7.1; human; PMID 15476670)
- MRS2500 (antagonist, selective; pKi 8.8-9.1; human; PMID 15476670, 14584948)
- MRS2950 (antagonist; pIC50 6.9; human; PMID 22831801)
- PPADS (antagonist; pKi 5.2; human; PMID 12391289)
- Pfizer compound 11 [PMID:18445527] (antagonist; pKi 7.3; human; PMID 18445527)
- Pfizer compound 67 [PMID:18445527] (antagonist; pKi 8.0; human; PMID 18445527)
- [32P]MRS2500 (antagonist; pKd 9.4; human; PMID 16299552)
- [3H]MRS2279 (antagonist; pKd 8.1; human; PMID 12391289)
- adenosine-3'-5'-bisphosphate (antagonist; pEC50 5.6; human; PMID 8913364)

Rank order of potency: ADP>ATP (Human)